Glycolysis/Gluconeogenesis in Saccharomyces cerevisiae S288C
Subsystem of iND750, a genome-scale metabolic model of Saccharomyces cerevisiae S288C. It holds 22 reactions and 28 genes.

1. Glycine cleavage complex  lipoamide   mitochondrial, EC 1.8.1.4
   Dihydrolipoamide + NAD+ => H+ + Lipoamide + NADH  (mitochondria)
   Genes: KGD1 [YIL125W] and LPD1 [YFL018C] and KGD2 [YDR148C]
   Rhea 33059, 33060; KEGG R01698; MetaNetX MNXR100066

2. Pyruvate dehydrogenase, EC 1.8.1.4, 1.2.1.51, 1.2.4.1, 2.3.1.12
   CoA + NAD+ + Pyruvate => Acetyl-CoA + CO2 + NADH  (mitochondria)
   Genes: LAT1 [YNL071W] and LPD1 [YFL018C] and (PDB1 [YBR221C] and PDA1 [YER178W])
   Rhea 28043, 28045; KEGG R00209; MetaNetX MNXR102425

3. Enolase, EC 4.2.1.11
   D-Glycerate 2-phosphate <=> H2O + Phosphoenolpyruvate  (cytosol)
   Genes: ERR1 [YOR393W] or ERR2 [YPL281C] or ENO2 [YHR174W] or ENO1 [YGR254W] or ERR3 [YMR323W]
   Rhea 10166, 10165; KEGG R00658; MetaNetX MNXR97932

4. Pyruvate kinase, EC 2.7.1.40
   ADP + H+ + Phosphoenolpyruvate => ATP + Pyruvate  (cytosol)
   Genes: CDC19 [YAL038W] or PYK2 [YOR347C]
   Rhea 18160, 18159; KEGG R00200; MetaNetX MNXR103371

5. D Fructose 1 phosphate D glyceraldehyde 3 phosphate lyase, EC 4.1.2.13
   D-Fructose 1-phosphate <=> Dihydroxyacetone phosphate + D-Glyceraldehyde  (cytosol)
   Genes: FBA1 [YKL060C]
   Rhea 30851, 30853; KEGG R02568; MetaNetX MNXR99460

6. Fructose-bisphosphate aldolase, EC 4.1.2.13
   D-Fructose 1,6-bisphosphate <=> Dihydroxyacetone phosphate + Glyceraldehyde 3-phosphate  (cytosol)
   Genes: FBA1 [YKL060C]
   Rhea 14729, 14732; KEGG R01068; MetaNetX MNXR99459

7. Sedoheptulose 1,7-bisphosphate D-glyceraldehyde-3-phosphate-lyase, EC 4.1.2.13
   Sedoheptulose 1,7-bisphosphate <=> Dihydroxyacetone phosphate + D-Erythrose 4-phosphate  (cytosol)
   Genes: FBA1 [YKL060C]
   Rhea 30167, 30170; KEGG R01829; MetaNetX MNXR99461

8. Triose-phosphate isomerase, EC 5.3.1.1
   Dihydroxyacetone phosphate <=> Glyceraldehyde 3-phosphate  (cytosol)
   Genes: TPI1 [YDR050C]
   Rhea 18587, 18588; KEGG R01015; MetaNetX MNXR104918

9. Glyceraldehyde-3-phosphate dehydrogenase, EC 1.2.1.12, 1.2.1.59
   Glyceraldehyde 3-phosphate + NAD+ + Phosphate <=> 3-Phospho-D-glyceroyl phosphate + H+ + NADH  (cytosol)
   Genes: TDH1 [YJL052W] or TDH3 [YGR192C] or TDH2 [YJR009C]
   Rhea 10303, 10300; KEGG R01061; MetaNetX MNXR100040

10. Diphosphoglyceromutase, EC 5.4.2.4
   3-Phospho-D-glyceroyl phosphate <=> 2 3 Disphospho D glycerate + H+  (cytosol)
   Genes: GPM1 [YKL152C]
   Rhea 17767, 17766; KEGG R01662; MetaNetX MNXR107112

11. Phosphoglycerate kinase, EC 2.7.2.3
   3-Phospho-D-glycerate + ATP <=> 3-Phospho-D-glyceroyl phosphate + ADP  (cytosol)
   Genes: PGK1 [YCR012W]
   Rhea 14801, 14804; KEGG R01512; MetaNetX MNXR102538

12. Glucokinase, EC 2.7.1.2
   ATP + D-Glucose => ADP + Beta D glucose 6 phosphate + H+  (cytosol)
   Genes: GLK1 [YCL040W]
   MetaNetX MNXR100283

13. Glucose 6 phosphate isomerase, EC 5.3.1.9, 5.1.3.15
   D-Glucose 6-phosphate <=> Beta D glucose 6 phosphate  (cytosol)
   Genes: PGI1 [YBR196C]
   MetaNetX MNXR99909

14. Glucose-6-phosphate isomerase (g6p-B), EC 5.3.1.9
   Beta D glucose 6 phosphate <=> Beta-D-Fructose 6-phosphate  (cytosol)
   Genes: PGI1 [YBR196C]
   KEGG R03321; MetaNetX MNXR99910

15. Hexokinase (D-glucose:ATP), EC 2.7.1.1, 2.7.1.2
   ATP + D-Glucose => ADP + D-Glucose 6-phosphate + H+  (cytosol)
   Genes: HXK1 [YFR053C] or GLK1 [YCL040W] or HXK2 [YGL253W]
   Rhea 17827, 17828; KEGG R00299; MetaNetX MNXR100612

16. Glucose-6-phosphate isomerase, EC 5.3.1.9
   D-Glucose 6-phosphate <=> D-Fructose 6-phosphate  (cytosol)
   Genes: PGI1 [YBR196C]
   MetaNetX MNXR102535

17. Phosphofructokinase, EC 2.7.1.11
   ATP + D-Fructose 6-phosphate => ADP + D-Fructose 1,6-bisphosphate + H+  (cytosol)
   Genes: PFK2 [YMR205C] and PFK1 [YGR240C]
   Rhea 16111, 16109; MetaNetX MNXR102507

18. Hexokinase (D-mannose:ATP), EC 2.7.1.1, 2.7.1.7
   ATP + D-Mannose => ADP + H+ + D-Mannose 6-phosphate  (cytosol)
   Genes: HXK1 [YFR053C] or HXK2 [YGL253W]
   Rhea 11028, 11030; KEGG R01326; MetaNetX MNXR95795

19. Hexokinase (D-fructose:ATP), EC 2.7.1.1, 2.7.1.4
   ATP + D-Fructose => ADP + D-Fructose 6-phosphate + H+  (cytosol)
   Genes: HXK2 [YGL253W] or HXK1 [YFR053C]
   KEGG R00867; MetaNetX MNXR100614

20. Phosphofructokinase, EC 2.7.1.11, 2.7.1.144, 2.7.1.56
   ATP + D-Tagatose 6-phosphate => ADP + H+ + D-Tagatose 1,6-biphosphate  (cytosol)
   Genes: PFK2 [YMR205C] and PFK1 [YGR240C]
   Rhea 12420, 12421; KEGG R03236; MetaNetX MNXR102509

21. Phosphofructokinase (s7p), EC 2.7.1.11
   ATP + Sedoheptulose 7-phosphate => ADP + H+ + Sedoheptulose 1,7-bisphosphate  (cytosol)
   Genes: PFK2 [YMR205C] and PFK1 [YGR240C]
   Rhea 31445, 31446; KEGG R01843; MetaNetX MNXR102510

22. Phosphoglycerate mutase, EC 5.4.2.1, 5.4.2.11, 5.4.2.12
   D-Glycerate 2-phosphate <=> 3-Phospho-D-glycerate  (cytosol)
   Genes: GPM1 [YKL152C] or GPM3 [YOL056W] or GPM2 [YDL021W]
   Rhea 15902, 15903; KEGG R01518; MetaNetX MNXR102547